One subsystem of OptFlux repository model iCyn731, a genome-scale metabolic model of an organism that the file does not name: 7 reactions and 7 genes.
The model file names no subsystems; reactions are grouped by the subsystem or pathway that their identifiers have in BiGG, VMH, KEGG or MetaCyc, so a group may be only a fragment of its pathway.

1. UDP-2,3-bis(3-hydroxytetradecanoyl)-beta-D-glucosamine:2,3-bis-(3-, EC 2.4.1.182
   UDP-2,3-bis(3-hydroxytetradecanoyl)glucosamine + Lipid X -> H+ + UDP + Lipid A disaccharide  (cytosol)
   Genes: Cyan7425_4501)

2. (R)-3-Hydroxytetradecanoly-[acyl-carrier-protein]:UDP-N-acetyl-, EC 2.3.1.129
   UDP-N-acetylglucosamine + HMA -> ACP + UDP-3-O-(beta-hydroxymyristoyl)-N-acetylglucosamine  (cytosol)
   Genes: Cyan7425_4500

3. UDP-3-O-acetylglucosamine deacetylase, EC 3.5.1.-
   H2O + UDP-3-O-(beta-hydroxymyristoyl)-N-acetylglucosamine -> Acetate + UDP-3-O-(beta-hydroxymyristoyl)-D-glucosamine  (cytosol)
   Genes: Cyan7425_4498

4. sedoheptulose 7-phosphate isomerase, EC 5.-.-.-
   Sedoheptulose7-phosphate <-> D-Glycero-D-manno-heptose7-phosphate  (cytosol)
   Genes: Cyan7425_3727

5. 2-Dehydro-3-deoxy-D-octonate-8-phosphate, EC 2.5.1.55
   H2O + Phosphoenolpyruvate + D-Arabinose5-phosphate -> H+ + Phosphate + 3-Deoxy-D-manno-octulosonate8-phosphate  (cytosol)
   Genes: Cyan7425_4199

6. 3-Deoxy-D-manno-octulosonate-8-phosphate 8-phosphohydrolase, EC 3.1.3.45
   H2O + 3-Deoxy-D-manno-octulosonate8-phosphate -> H+ + Phosphate + KDO  (cytosol)
   Genes: Cyan7425_4198

7. CTP:3-deoxy-D-manno-octulosonate cytidylyltransferase, EC 2.7.7.38
   CTP + KDO -> PPi + CMP-KDO  (cytosol)
   Genes: Cyan7425_4200

Genes: Cyan7425_4501, Cyan7425_4500, Cyan7425_4498, Cyan7425_3727, Cyan7425_4198, Cyan7425_4200, Cyan7425_4199

Subsystem: Lipopolysaccharide biosynthesis